Comparative Serum Proteome Profiling of Canine Benign Prostatic Hyperplasia before and after Castration
Comparative Serum Proteome Profiling of Canine Benign Prostatic Hyperplasia before and after Castration. Sekkarin Ploypetch, et al. Animals (Basel). 2023 Dec;13(24). PMC10740436, F3

Blue circles: involvement of solute carrier family 5 member 5 (SLC5A5), tyrosine-protein kinase (TNK2), and FRAT regulator of WNT signaling pathway 1 (FRAT1) in the network of protein interaction with dihydrotestosterone (DHT) their functional partners. Red circle: polymeric immunoglobulin receptor (PIGR). Abbreviations of functional protein partner: CDC42, cell division cycle 42; GRB2, growth factor receptor-bound protein 2; GSK3B, glycogen synthase kinase 3 beta; EGFR, epidermal growth factor receptor; BCAR1, breast cancer anti-estrogen resistance 1; DVL1, disheveled, Dsh homolog 1; UBC, ubiquitin C; SHBG, sex hormone-binding globulin; AR, androgen receptor

Automatic matches of the figure's words to Homo sapiens gene names (unchecked): AR, PIGR, DVL1, UBC, GSK3B, EGFR, TNK2, CDC42, GRB2, BCAR1, FRAT1
